Transcription factor: POU2F1 (POU class 2 homeobox 1)
Species: Homo sapiens
Database: HTRIdb
Content: experimentally verified transcription factor binding to human genes, grouped by technique and paper

Chromatin Immunoprecipitation, PMID 14993281 (1):
- CXCR5 (C-X-C motif chemokine receptor 5)

Chromatin Immunoprecipitation, PMID 15105429 (1):
HLA-DRA

Chromatin Immunoprecipitation, PMID 19118563 (1):
PTGIR

Chromatin Immunoprecipitation, PMID 19340300 (1):
CDKN2A

Chromatin Immunoprecipitation, PMID 19467240 (1):
NOS2

Chromatin Immunoprecipitation, PMID 20156195 (1):
HCRTR2

Chromatin Immunoprecipitation, PMID 21060808 (1):
- RPTOR (regulatory associated protein of MTOR complex 1)

Dnase I Footprinting, PMID 2336386 (1):
- HBG1 (hemoglobin subunit gamma 1)

Electrophoretic Mobility Shift Assay, PMID 10779377 (1):
UGT2B7

Electrophoretic Mobility Shift Assay, PMID 10998423 (1):
HPGDS

Electrophoretic Mobility Shift Assay, PMID 12697656 (1):
MS4A2

Electrophoretic Mobility Shift Assay, PMID 16278805 (1):
CDX2

Electrophoretic Mobility Shift Assay, PMID 20960210 (1):
- LCT (lactase)

Electrophoretic Mobility Shift Assay, PMID 9694713 (2):
- VWF (von Willebrand factor)
- VCAM1 (vascular cell adhesion molecule 1)
